MNXR105913: Amino Acid-Polyamine-Organocation (APC)

Reaction: L-proline [side 1] + L-lysine [side 2] = L-proline [side 2] + L-lysine [side 1]
Mass and charge balanced. Transport between compartments.
Compounds:
- L-proline (MNXM114; chebi:60039), C5H9NO2, charge 0, SMILES O=C([O-])[C@@H]1CCC[NH2+]1
- L-lysine (MNXM1364268; chebi:32551), C6H15N2O2, charge 1, SMILES [NH3+]CCCC[C@H]([NH3+])C(=O)[O-]
EC numbers: 2.A.3.8.15

The same reaction in each source database:
- BiGG r2002 (Amino Acid-Polyamine-Organocation (APC)): L-Lysine [cytosol] + L-Proline [extracellular] = L-Proline [cytosol] + L-Lysine [extracellular]
- VMH r2002: L-lysine [extracellular] + L-proline [cytosol] => L-lysine [cytosol] + L-proline [extracellular]
